32,33,34,35-bacteriohopanetetrol (cpd33171) in ModelSEED biochemistry

formula C35H62O4, charge 0, mass 546.872; SMILES CC(CC[C@@H](O)[C@@H](O)[C@@H](O)CO)C1CC[C@@]2(C)C1CC[C@]1(C)C2CCC2[C@@]3(C)CCCC(C)(C)C3CC[C@]21C; InChIKey JMKBTQYGOKJMBJ-CFWIQLKESA-N

Synonyms: LMPR04000004; bacteriohopanetetrol

MetaCyc CPD-14519

Formed in:
- Donor-H2 + formyl hopane <=> Acceptor + 32,33,34,35-bacteriohopanetetrol (rxn45641)
Consumed in:
- S-Adenosyl-L-methionine + Methylcobalamin + 32,33,34,35-bacteriohopanetetrol <=> L-Methionine + 5'-Deoxyadenosine + cob(III)alamin + 2-methylbacteriohopane-32,33,34,35-tetrol (rxn48104)